Organism: Bos taurus
Type: enzyme
EC: 3.5.1.15
General function: Amino acid transport and metabolism
Specific function: Catalyzes the deacetylation of N-acetylaspartic acid (NAA) to produce acetate and L-aspartate. NAA occurs in high concentration in brain and its hydrolysis NAA plays a significant part in the maintenance of intact white matter (By similarity).

Pathways
Aspartate Metabolism (SMP0087165)

Associated metabolites
L-Aspartic acid; Zinc

Protein: Aspartoacylase (gene ASPA, UniProt P46446, BMDBP00562)